Ortholog: Ran-binding protein 1
KEGG ortholog K15306
Symbol: RANBP1

## Pathways
* Human T-cell leukemia virus 1 infection (map05166)
* Viral carcinogenesis (map05203)

## Genes in model organisms
* Homo sapiens (human): RANBP1
* Mus musculus (house mouse): Ranbp1
* Saccharomyces cerevisiae (budding yeast): YRB1
* Arabidopsis thaliana (thale cress): SIRANBP, AT2G30060, RANBP1
* Rattus norvegicus (rat): Ranbp1, Ranbp1l1
* Danio rerio (zebrafish): ranbp1
* Schizosaccharomyces pombe (fission yeast): sbp1

## Cross-references
* COG: COG5171
* GO: 0031267

## References
* Peloponese JM Jr et al. Abnormal centrosome amplification in cells through the targeting of Ran-binding protein-1 by the human T cell leukemia virus type-1 Tax oncoprotein. Proc Natl Acad Sci U S A 102:18974-9 (2005) doi:10.1073/pnas.0506659103
* Bischoff FR et al. Co-activation of RanGTPase and inhibition of GTP dissociation by Ran-GTP binding protein RanBP1. EMBO J 14:705-15 (1995) PMID:7882974
